MNXR205945: reaction in the MetaNetX namespace

Reaction: L-leucine + L-proline + L-arginine = Leucyl-Prolyl-Arginine + 2 H2O
Mass and charge balanced.
Compounds:
- L-leucine (MNXM1106761; chebi:57427), C6H13NO2, charge 0, SMILES CC(C)C[C@H]([NH3+])C(=O)[O-]
- L-proline (MNXM114; chebi:60039), C5H9NO2, charge 0, SMILES O=C([O-])[C@@H]1CCC[NH2+]1
- L-arginine (MNXM739527; chebi:32682), C6H15N4O2, charge 1, SMILES NC(=[NH2+])NCCC[C@H]([NH3+])C(=O)[O-]
- Leucyl-Prolyl-Arginine (MNXM1560659; vmhM:leuproarg), C17H33N6O4, charge 1, SMILES [H]/N=C(/N)NCCCC(N=C(O)C1CCCN1C(=O)C([NH3+])CC(C)C)C(=O)O
- H2O (WATER; mnx:WATER), H2O, charge 0, SMILES [H]O[H]

The same reaction in each source database:
- VMH LEUPROARGr: 2 Water + Leucyl-Prolyl-Arginine => L-arginine + L-leucine + L-proline
